# CsoR regulon

Organism: Bifidobacterium longum subsp. infantis ATCC 15697
Source: RegPrecise 3
Regulator type: Transcription factor
Size: 2 genes in 2 operons
Method: comparative genomics reconstruction; positions are relative to the first gene's start codon

Regulated operons:
Operon copA
  Site: ATACCCTCTAGGGGTAT at -64 (score 6.2)
  copA (Blon_0251): Copper-translocating P-type ATPase (EC 3.6.3.4)
Operon csoR
  Site: ATACCCCTAGAGGGTAT at -63 (score 6.2)
  csoR (Blon_0252): Copper resistance transcriptional regulator CsoR, CsoR family

Biological process: Copper homeostasis
Effector: Copper ion, (Cu+)
Regulator family: CsoR
Regulator locus tag: Blon_0252
Regulog: CsoR - Bifidobacteriaceae
